MNXR161053: Phospholipid: diacylglycerol acyltransferase (22:6(4Z,7Z,10Z,13Z,16Z,19Z)/20:5(5Z,8Z,11Z,14Z,17Z)/20:4(5Z,8Z,11Z,14Z))

Reaction: 1,2-Diacyl-sn-glycerol(22:6(4Z,7Z,10Z,13Z,16Z,19Z)/20:5(5Z,8Z,11Z,14Z,17Z)) (MNXM1091585) + Phosphatidylcholine(16:0/20:4(5Z,8Z,11Z,14Z)) (MNXM1093728) = 1-16:0-2-lysophosphatidylcholine (MNXM1091649) + Triacylglycerol (22:6(4Z,7Z,10Z,13Z,16Z,19Z)/20:5(5Z,8Z,11Z,14Z,17Z)/20:4(5Z,8Z,11Z,14Z)) (MNXM1094235)
Not balanced or not checked.
Compounds:
- 1,2-Diacyl-sn-glycerol(22:6(4Z,7Z,10Z,13Z,16Z,19Z)/20:5(5Z,8Z,11Z,14Z,17Z)) (MNXM1091585; biggM:12dgr226n3205n3)
- Phosphatidylcholine(16:0/20:4(5Z,8Z,11Z,14Z)) (MNXM1093728; biggM:pc160204n6)
- 1-16:0-2-lysophosphatidylcholine (MNXM1091649; biggM:1agpc160)
- Triacylglycerol (22:6(4Z,7Z,10Z,13Z,16Z,19Z)/20:5(5Z,8Z,11Z,14Z,17Z)/20:4(5Z,8Z,11Z,14Z)) (MNXM1094235; biggM:tag226n3205n3204n6)

The same reaction in each source database:
- BiGG PLDAGAT_DHA_EPA_ARA_PC_2_c (Phospholipid: diacylglycerol acyltransferase (22:6(4Z,7Z,10Z,13Z,16Z,19Z)/20:5(5Z,8Z,11Z,14Z,17Z)/20:4(5Z,8Z,11Z,14Z))): 1-16:0-2-lysophosphatidylcholine + Triacylglycerol (22:6(4Z,7Z,10Z,13Z,16Z,19Z)/20:5(5Z,8Z,11Z,14Z,17Z)/20:4(5Z,8Z,11Z,14Z)) = 1,2-Diacyl-sn-glycerol(22:6(4Z,7Z,10Z,13Z,16Z,19Z)/20:5(5Z,8Z,11Z,14Z,17Z)) + Phosphatidylcholine(16:0/20:4(5Z,8Z,11Z,14Z))
